Organism: Lacticaseibacillus casei (strain BL23) (Lactobacillus casei)

Sub-pathway: L-glutamate 5-semialdehyde from L-glutamate
Step 2 of 2: Gamma-glutamyl phosphate reductase, gene proA (LCABL_25350), UniProt B3WA82, EC 1.2.1.41
  L-glutamate 5-semialdehyde + phosphate + NADP(+) = L-glutamyl 5-phosphate + NADPH + H(+) [RHEA:19541]
  Location: Cytoplasm
  Evidence for the pathway: by sequence model

Pathway: L-proline biosynthesis (amino-acid biosynthesis) in Lacticaseibacillus casei (strain BL23) (Lactobacillus casei).
